1-octadecanoyl-2-(5Z,8Z,11Z,14Z-eicosatetraenoyl)-sn-glycero-3-phosphocholine + glycerol = 1-(5Z,8Z,11Z,14Z-eicosatetraenoyl)-glycerol + 1-octadecanoyl-sn-glycero-3-phosphocholine
Rhea reaction RHEA:41099

Participants:
- 1-octadecanoyl-2-(5Z,8Z,11Z,14Z-eicosatetraenoyl)-sn-glycero-3-phosphocholine [1-stearoyl-2-arachidonoyl-sn-glycero-3-phosphocholine]: CHEBI:74965; formula C46H84NO8P, charge 0; SMILES CCCCC/C=C\C/C=C\C/C=C\C/C=C\CCCC(=O)O[C@H](COC(=O)CCCCCCCCCCCCCCCCC)COP(=O)([O-])OCC[N+](C)(C)C
- glycerol: CHEBI:17754; formula C3H8O3, charge 0; SMILES OCC(O)CO
- 1-(5Z,8Z,11Z,14Z-eicosatetraenoyl)-glycerol [1-arachidonoylglycerol]: CHEBI:75612; formula C23H38O4, charge 0; SMILES CCCCC/C=C\C/C=C\C/C=C\C/C=C\CCCC(=O)OCC(O)CO
- 1-octadecanoyl-sn-glycero-3-phosphocholine [1-stearoyl-sn-glycero-3-phosphocholine]: CHEBI:73858; formula C26H54NO7P, charge 0; SMILES CCCCCCCCCCCCCCCCCC(=O)OC[C@@H](O)COP(=O)([O-])OCC[N+](C)(C)C
Reaction SMILES (left to right): CCCCC/C=C\C/C=C\C/C=C\C/C=C\CCCC(=O)O[C@H](COC(=O)CCCCCCCCCCCCCCCCC)COP(=O)([O-])OCC[N+](C)(C)C.OCC(O)CO>>CCCCC/C=C\C/C=C\C/C=C\C/C=C\CCCC(=O)OCC(O)CO.CCCCCCCCCCCCCCCCCC(=O)OC[C@@H](O)COP(=O)([O-])OCC[N+](C)(C)C
Status: approved, chemically balanced.

Enzymes curated in Swiss-Prot (7 proteins, 7 organisms):
- Homo sapiens (Human): PLA2G4A, Cytosolic phospholipase A2 (P47712; physiological direction left-to-right; experimental; PMID:7794891)
- Bos taurus (Bovine): PLA2G4A, Cytosolic phospholipase A2 (A4IFJ5; physiological direction left-to-right; by similarity)
- Equus caballus (Horse): PLA2G4A, Cytosolic phospholipase A2 (O77793; physiological direction left-to-right; by similarity)
- Mus musculus (Mouse): Pla2g4a, Cytosolic phospholipase A2 (P47713; physiological direction left-to-right; by similarity)
- Oryctolagus cuniculus (Rabbit): PLA2G4A, Cytosolic phospholipase A2 (Q9TT38; physiological direction left-to-right; by similarity)
- Pongo abelii (Sumatran orangutan) (Pongo pygmaeus abelii): PLA2G4A, Cytosolic phospholipase A2 (Q5R8A5; physiological direction left-to-right; by similarity)
- Rattus norvegicus (Rat): Pla2g4a, Cytosolic phospholipase A2 (P50393; physiological direction left-to-right; by similarity)

Literature: PMID:7794891
